Ortholog: 17,18-epoxy-17-hydroxycur-19-ene N-malonyltransferase
KEGG ortholog K27784
Symbol: AT
EC: 2.3.1.325

[Reactions catalysed]
Wieland-Gumlich aldehyde + Malonyl-CoA <=> Prestrychnine + CoA (R13334)

[Pathways]
Indole alkaloid biosynthesis (map00901)
Metabolic pathways (map01100)
Biosynthesis of secondary metabolites (map01110)

[Modules]
Strychnine biosynthesis, geissoschizine => strychnine (M00980)

[Functional classification]
Enzymes > 2. Transferases > 2.3  Acyltransferases > 2.3.1  Transferring groups other than aminoacyl groups > 2.3.1.325  17,18-epoxy-17-hydroxycur-19-ene N-malonyltransferase

[References]
Hong B et al. Biosynthesis of strychnine. Nature 607:617-622 (2022) doi:10.1038/s41586-022-04950-4
